# SHOOT_AXIS_VASCULAR_SYSTEM

Organism: Arabidopsis thaliana
Source: PlantGSEA

PO:0000039 shoot axis vascular system

Genes (46):
NUC, XLG1, LHCB4.2, SIP4, DUF7, WOL, RXF12, AT1G58120, GAUT12, AT1G77200, NUDT11, AT1G48800, RBCS1B, DUF5, HO3, RBCS3B, MGP, AGP19, LHCB4.3, NAC076, XLG3, WRKY27, SHP1, RBCS1A, GDU1,
CAB2, YUC8, NLP7, NRAMP3, AT1G29490, CYP710A1, NAC105, LHCB2.3, ATDUF1, LHCB5, NAC101, AT2G44300, RVE1, PHO1;H1, AT4G30830, XLG2, LHCB2.1, HO4, ANAC026, VND7, LHCA1

Authors: TAIR workers
Collection: PO
